EC 3.2.1.20: alpha-glucosidase (BRENDA) (part 8 of 27)
Reaction: Hydrolysis of terminal, non-reducing (1->4)-linked alpha-D-glucose residues with release of D-glucose

Substrates and products (continued):
- starch + H2O -> alpha-D-glucose; Oryctolagus cuniculus, Escherichia coli, Lipomyces starkeyi, Aspergillus niger, Zea mays, Vitis vinifera, Lentinula edodes, Talaromyces purpureogenus, Amylomyces rouxii, Oryza sativa, Fagopyrum esculentum, Sus scrofa, Homo sapiens, Equus caballus, Beta vulgaris, Camelus dromedarius, Thermochaetoides thermophila [Pereira 1989, Olusanya 1986, Kelly 1985, Brizova 1992, Matsui 1981, Peruffo 1978, Yamasaki 1978, Yamasaki 1976b, Flores-Carreon 1972, Takahashi 1971, Takahashi 1968, Sorensen 1982, Minamiura 1982, Giudicelli 1980, Chadalavada 1997, Yamasaki 1991, Mohamed 2007, Sim 2008, Giannesi 2006]
- starch + H2O -> alpha-D-glucose (little raw starch degradation); Aureobasidium pullulans [Saha 1993]
- starch + H2O -> alpha-D-glucose (no activity); Rattus norvegicus, Saccharolobus solfataricus [Reiss 1981, Rolfsmeier 1995]
- starch + H2O -> alpha-D-glucose (no activity with maltase or alpha-glucosidase); Bacillus amyloliquefaciens [Fogarty 1985]
- starch + H2O -> alpha-D-glucose (slow hydrolysis of soluble starch); Oryza sativa [Yamasaki 1987]
- starch + H2O -> alpha-D-glucose (soluble); Rana japonica, Oryza sativa, Beta vulgaris, Glycine max, Allium fistulosum, Vigna radiata, Mucor racemosus, Penicillium oxalicum, Fagopyrum esculentum, Mucor javanicus, Zea indurata, Sus scrofa, Aspergillus niger [Takesue 1996, Matsui 1988, Yamasaki 1985a, Suzuki 1985b, Yamasaki 1985b, Suzuki 1984, Yamasaki 1979, Yamasaki 1977c, Yamasaki 1977d, Kanaya 1976, Yamasaki 1973b, Chiba 1975, Matsui 1983, Kita 1991]
- starch + H2O -> alpha-D-glucose (soluble starch, high activity, best substrate); Mortierella alliacea [Tanaka 2002]
- starch + H2O -> alpha-D-glucose (weak activity); Allium fistulosum [Suzuki 1984]
- starch + H2O -> D-glucose + ?; Trichoderma viride, Thermoascus aurantiacus [Shanmugam 2001, De Oliveira 2016]
- starch + H2O -> D-glucose + ? (assay at 37°C); Dermatophagoides farinae, Tyroborus lini, Tyrophagus putrescentiae, Aleuroglyphus ovatus, Acarus siro, Chortoglyphus arcuatus, Carpoglyphus lactis, Caloglyphus redickorzevi, Lepidoglyphus destructor [Erban 2009]
- starch + H2O -> D-glucose + ? (gelatinized maize starch); Homo sapiens [Lin 2012]
- starch + H2O -> D-glucose + ? (soluble starch); Purpureocillium lilacinum [Kobayashi 2003]
- starch -> isomaltose (product: alpha-glucosyltransfer product); Mucor racemosus [Yamasaki 1977c]
- starch -> isomaltose (product: main transglucosylation product); Penicillium oxalicum [Yamasaki 1977d]
- sucrose + H2O -> ? (highly preferred substrate); Apis cerana indica [Kaewmuangmoon 2013]
- sucrose + H2O -> alpha-D-glucose + beta-D-fructose; Apis mellifera [Nishimoto 2001]
- sucrose + H2O -> alpha-D-glucose + D-fructose (hydrolysis of alpha-1,2-glycosidic bond of the nonreducing terminal unit); Thermus caldophilus [Nashiru 2001]
- sucrose + H2O -> D-fructose + alpha-D-glucose; Bacillus subtilis, Bacillus licheniformis, Drosophila melanogaster, Bacillus amyloliquefaciens, Rhizobium sp., Rhizobium sp. USDA 4280, Dysdercus peruvianus, Bacillus sp. (in: Bacteria), Apis mellifera, Aureobasidium pullulans, Malbranchea cinnamomea, Thermomonospora curvata [Schönert 1998, Kelly 1986, Thirunavukkarasu 1984, Tanimura 1979, Urlaub 1978, Berthelot 1999, Silva 1995, Nakao 1994, Kimura 1990, Saha 1993, Schoenert 1999, Gupta 1993, Janda 1997]
- sucrose + H2O -> D-fructose + alpha-D-glucose (activity with maltase, no activity with alpha-glucosidase); Bacillus amyloliquefaciens [Fogarty 1985]
- sucrose + H2O -> D-fructose + alpha-D-glucose (hydrolyzed by alpha-glucosidase II and III, no activity with alpha-glucosidase I); Saccharomyces cerevisiae [Matsusaka 1977]
- sucrose + H2O -> D-fructose + alpha-D-glucose (no activity); Vigna radiata, Mucor racemosus, Saccharomyces logos [Yamasaki 1979, Yamasaki 1977c, Chiba 1973]
- sucrose + H2O -> D-fructose + D-glucose; Apis cerana japonica [Wongchawalit 2006]
- sucrose + H2O -> D-fructose + D-glucose (alpha-1,2 linkage); Thermus thermophilus HB8, Thermus thermophilus HB27, Thermus thermophilus HB27 HB27 / ATCC BAA-163 / DSM 7039 [Alarico 2008]
- sucrose + H2O -> D-glucose + D-fructose; Ferroplasma acidiphilum, Ferroplasma acidiphilum DSM 12658 [Ferrer 2005, Golyshina 2006]
- sucrose + H2O -> D-glucose + D-fructose (assay at pH 6.0, 30°C); Quesada gigas [Fonseca 2010]
- sucrose + H2O -> D-glucose + D-fructose (assay at pH 6.9, 37°C, reaction stopped by suspension of the mixtures in boiling water for 10 min); Rattus norvegicus [Adisakwattana 2009]
- sucrose -> oligosaccharides (product: containing theanderose); Bacillus sp. (in: Bacteria) [Nakao 1994]
- the enzyme is active with sucrose; products: (not stated); Apis florea [Chanchao 2007]
- trehalose + H2O -> ? (hydrolysis of the alpha-1,1-glycosidic bond); Entamoeba histolytica, Entamoeba histolytica HM1:IMSS [Bravo-Torres 2004]
- trehalose + H2O -> alpha-D-glucose; Rhizobium sp., Rhizobium sp. USDA 4280, Bacillus sp. (in: Bacteria), Aureobasidium pullulans, Aspergillus nidulans, Thermus thermophilus HB27 [Berthelot 1999, Nakao 1994, Saha 1993, Kato 2002, Alarico 2008]
- trehalose + H2O -> alpha-D-glucose (low activity); Hordeum vulgare [Muslin 2000]
- trehalose + H2O -> alpha-D-glucose (no activity); Hordeum vulgare [Im 1995]
- trehalose + H2O -> alpha-D-glucose (site-specific GK24 alpha-glucosidase mutant, Vmax: 20 micromol/min mg); Thermus thermophilus HB27 [Alarico 2008]
- turanose + H2O -> ? (alpha-1,3 linkage); Thermus thermophilus HB8, Thermus thermophilus HB27 [Alarico 2008]
- turanose + H2O -> alpha-D-glucose + D-fructose; Zea mays, Saccharomyces logos, Thermococcus sp., Dysdercus peruvianus, Bacillus sp. (in: Bacteria), Apis mellifera, Trichomonas vaginalis [Matsui 1981, Chiba 1973, Piller 1996, Silva 1995, Nakao 1994, Kimura 1990, Nishimoto 2001, Ter Kuile 2000]
- turanose + H2O -> alpha-D-glucose + D-fructose (hydrolysis of alpha-1,3-glycosidic bond of the nonreducing terminal unit); Thermus caldophilus, Thermus caldophilus GK24 [Nashiru 2001]
- turanose + H2O -> alpha-D-glucose + D-fructose (hydrolyzed by alpha-glucosidase II and III, no activity with alpha-glucosidase I); Saccharomyces cerevisiae [Matsusaka 1977]

Cofactors:
- NAD+; Erwinia rhapontici [Hall 2009]

Metals and ions:
- Fe2+ interferes with the assay, not affected by Mg2+, Ca2+, Sr2+, Ba2+, Zn2+; Thermotoga maritima [Raasch 2000]
- Li+, Ca2+, and Mg2+ ions show no significant effect on enzyme activity; Alkalihalophilus pseudofirmus [Wang 2017b]
- effect of the cations Ca2+, Fe2+, Zn2+, Sr2+, Ni2+, Mn2+, Mg2+, Cu2+, Co2+, and Ba2+ is tested using 25 mM Bis-Tris propane buffer, pH 7, containing cations at concentrations of 2 or 20 mM or no cations. Mg2+ does not affect the activity of the enzyme. Effects of NaCl (20, 50, 100, and 500 mM) and KCl (50, 100, 500, and 1000 mM) are also tested; Thermus thermophilus HB27 [Alarico 2008]
- no requirement for Ca2+; Pyrococcus furiosus [Chang 2001]
- not affected by Mg2+, Cu2+, Mn2+ and Zn2+; Bifidobacterium longum subsp. Longum [Kim 2017]
- only marginal effects of Ca2+, Mg2+, Mn2+, Co2+, and Fe3+ on the enzyme; Camelus dromedarius [Mohamed 2007]
- the enzyme is not affected by 1 mM of Mg2+, Ca2+, Ba2+, K+, Fe2+, NH4+, Mn2+, EDTA, and 2-mercaptoethanol; Thermochaetoides thermophila [Giannesi 2006]
- the enzyme is not affected by 5 mM of Na+, K+, Ca2+, Co2+, Mn2+, Ni2+, Mg2+, Sr2+, or Al3+; Panicum miliaceum [Yamasaki 2005]
- the metal ions Na+, Ba2+, Co2+, Ni2+, Mg2+, Mn2+, Al3+, Zn2+, Ca2+ do not or poorly influence the enzyme activity; Thermoascus aurantiacus [Carvalho 2010]
- Ag2+ (inhibitor, 10 mM); Aspergillus niveus [da Silva 2009]
- AlCl3 (activates); Mucor racemosus [Yamasaki 1977c]
- Ca2+; Oncorhynchus mykiss, Thermomonospora curvata, Geobacillus sp. HTA-462 [Mehrani 1993, Janda 1997, Shirai 2008]
- Ca2+ (10-50 mM, stimulates); Escherichia coli [Olusanya 1986]
- Ca2+ (20 mM Ca2+ stimulates activity (153%)); Thermus thermophilus HB27 [Alarico 2008]
- Ca2+ (5 mM CaCl2, activates); Mucor racemosus [Yamasaki 1977c]
- Ca2+ (activates); Geobacillus stearothermophilus [Chen 2018]
- Ca2+ (required); Cyberlindnera fabianii [Kato 2011]
- Cd2+ (a low concentration of 0.05 mM Cd2+ is able to activate alpha-glucosidase activity (enhancing it up to 10%)); Saccharomyces cerevisiae [Luo 2016]
- Co2+ (activates, can partially substitute for Mn2+); Thermotoga maritima [Raasch 2000]
- Fe2+ (inhibitor, 10 mM); Aspergillus niveus [da Silva 2009]
- Iron (the enzyme contains 1.04 mol of iron per mol of enzyme); Ferroplasma acidiphilum [Ferrer 2005]
- K+ (10 mM, stimulates); Escherichia coli [Olusanya 1986]
- K+ (25 mM, stimulates); Fagopyrum esculentum [Kanaya 1976]
- K+ (activates); Oncorhynchus mykiss, Geobacillus stearothermophilus [Mehrani 1993, Chen 2018]
- K+ (addition of K+ ions improves the amy112 activity by 12%); Alkalihalophilus pseudofirmus [Wang 2017b]
- K+ (enzyme activity is the highest in the presence of 3-4 M KCl); Haloquadratum walsbyi [Cuebas-Irizarry 2017]
- K+ (stimulates); Rhizobium sp. [Berthelot 1999]
- Mg2+ (10 mM, stimulates); Escherichia coli [Olusanya 1986]
- Mg2+ (activates); Oncorhynchus mykiss, Thermomonospora curvata, Geobacillus stearothermophilus [Mehrani 1993, Janda 1997, Chen 2018]
- Mg2+ (stimulates); Lactobacillus acidophilus [Li 1983]
- Mn2+; Erwinia rhapontici [Hall 2009]
- Mn2+ (1 mM, about 4.5fold activation); [Bacillus] caldovelox [Giblin 1987]
- Mn2+ (1 mM, pH 5.0, 95°C, 1.7fold activation of hydrolysis of 4-nitrophenyl alpha-glucopyranoside); Sulfolobus acidocaldarius [Choi 2013]
- Mn2+ (20 mM Mn2+ stimulates activity (114%)); Thermus thermophilus HB27 [Alarico 2008]
- Mn2+ (activates); Geobacillus stearothermophilus [Chen 2018]
- Mn2+ (activates, dependent on, 1 mM required); Thermotoga maritima [Raasch 2000]
- Mn2+ (stimulates); Lactobacillus acidophilus [Li 1983]
- MnCl2 (1 mM, 1.6fold activation); Thermoplasma acidophilum [Seo 2011]
- Na+ (25 mM, stimulates); Fagopyrum esculentum [Kanaya 1976]
- Na+ (activates); Oncorhynchus mykiss [Mehrani 1993]
- Na+ (enzyme activity is the highest in the presence of 3 M NaCl); Haloquadratum walsbyi [Cuebas-Irizarry 2017]
- Na+ (inhibitory assay is stopped by adding 0.1 M Na2CO3); Saccharomyces cerevisiae [Kim 2008]
- NH4Cl (stimulates); Fagopyrum esculentum [Kanaya 1976]
- Ni2+ (activates, can partially substitute for Mn2+); Thermotoga maritima [Raasch 2000]
- Rb+ (stimulates); Fagopyrum esculentum [Kanaya 1976]
- Sr2+ (10 mM, 3fold activation); [Bacillus] caldovelox [Giblin 1987]
- Sr2+ (20 mM Sr2+ stimulates activity (123%)); Thermus thermophilus HB27 [Alarico 2008]

Activators (+):
- in intact islets, the heme oxygenase substrate hemin markedly amplifies glucose-stimulated insulin release, an effect which is accompanied by an increased activity of the acid alpha-glucoside hydrolases, the effect is partially suppressed by the guanylate cyclase inhibitor 1H-[1,2,4]oxadiazolo-[4,3-a]quinoxalin-1-one; Mus musculus [Mosen 2006]
- no activation by NADP+, NADH, NADPH, biotin, folic acid, riboflavin, FMN, FAD, ATP, and thiamine diphosphate; Thermotoga maritima [Raasch 2000]
- no activation by sucrose, gentiobiose, lactose, lactulose and fructooligosaccharides, effect of sugars on the growth rate, overview; Bifidobacterium adolescentis [Harinantenaina 2008]
- the enzyme is induced by malto-oligosaccharides, and more weakly by maltose, during vegetative growth; Bacillus thuringiensis serovar kurstaki [Rowe 2004]
- 1-deoxynojirimycin increases enzyme activity and protein levels in mutants; Homo sapiens [Flanagan 2009]
- 2,2'-dipyridyl (1 mM, about 6.5fold activation); [Bacillus] caldovelox [Giblin 1987]
- 2-mercaptoethanol (slight activation, 600 mM are required for maximal activity, cannot substitute for DTT); Thermotoga maritima [Raasch 2000]
- albumin (0.4% w/v, bovine serum albumin, substantially increases activity); Thermococcus sp. [Piller 1996]
- albumin (activates); Homo sapiens [Koster 1977]
- CaCl2 (40 mmol/l, 225.53% relative enzyme activity in midgut, 190.24% relative enzyme activity in salivary glands); Chilo suppressalis [Zibaee 2009]
- CO (activates the enzyme in presence of glucose); Mus musculus [Mosen 2006]
- D-glucose; Bifidobacterium adolescentis [Harinantenaina 2008]
- D-glucose (activates); [Bacillus] caldovelox [Giblin 1987]
- dithiothreitol (1%, substantially increases activity); Thermococcus sp. [Piller 1996]
- DTT (dependent on reducing agents, 50 mM or more required for maximal activity, due to existence of essential sulfhydryl groups in the enzyme); Thermotoga maritima [Raasch 2000]
- EDTA (1 mM, about 4.5fold activation); [Bacillus] caldovelox [Giblin 1987]
- EDTA (stimulates); Lactobacillus acidophilus [Li 1983]
- gentiobiose-alternansucrase-derived oligosaccharides (1.68fold activation); Bifidobacterium adolescentis [Harinantenaina 2008]
- L-Cys (stimulates); Lactobacillus acidophilus [Li 1983]
- L-cysteine (can only partially substitute for DTT with 3fold less activation at 60 mM); Thermotoga maritima [Raasch 2000]
- L-His (stimulates); Lactobacillus acidophilus [Li 1983]
- maltitol (2.5fold activation); Bifidobacterium adolescentis [Harinantenaina 2008]
- maltitol-alternansucrase-derived oligosaccharides (3.02fold activation); Bifidobacterium adolescentis [Harinantenaina 2008]
- maltose (1.53fold activation); Bifidobacterium adolescentis [Harinantenaina 2008]
- maltose-alternansucrase-derived oligosaccharides (3.72fold activation); Bifidobacterium adolescentis [Harinantenaina 2008]
- melibiose (2.75fold activation); Bifidobacterium adolescentis [Harinantenaina 2008]
- melibiose-alternansucrase-derived oligosaccharides (4.74fold activation); Bifidobacterium adolescentis [Harinantenaina 2008]
- MgCl2 (40 mmol/l, 206.2% relative enzyme activity in midgut, 166% relative enzyme activity in salivary glands); Chilo suppressalis [Zibaee 2009]
- n-Propanol (maximal stimulation at 7.5%); Saccharolobus solfataricus [Rolfsmeier 1995]
- NaCl (40 mmol/l, 223.25% relative enzyme activity in midgut, 193.54% relative enzyme activity in salivary glands); Chilo suppressalis [Zibaee 2009]
- NAD+; Erwinia rhapontici [Hall 2009]
- NAD+ (dependent on, 0.9 mM required); Thermotoga maritima [Raasch 2000]
- NH4+ (activates); Rhizobium sp. [Berthelot 1999]
- p-phenanthroline (1 mM, about 8fold activation); [Bacillus] caldovelox [Giblin 1987]
- raffinose-alternansucrase-derived oligosaccharides (5.00fold activation); Bifidobacterium adolescentis [Harinantenaina 2008]
- testosterone (activates the neutral alpha-glucosidase in epididymal corpus); Mus musculus [Martini 2007]
- Tris (stimulates); Lactobacillus acidophilus [Li 1983]

References:
[Takesue 1996] Takesue, Y.; Takesue, S. Purification and characterization of alpha-glucosidase complex from the intestine of the frog, Rana japonica (1996), Biochim. Biophys. Acta, 1296, 152-158.
[Schönert 1998] Schönert, S.; Buder, T.; Dahl, M.K. Identification and enzymatic characterization of the maltose-inducible alpha-glucosidase MalL (sucrase-isomaltase-maltase) of Bacillus subtilis (1998), J. Bacteriol., 180, 2574-2578.
[Pereira 1989] Pereira, B.; Sivakami, S. Neutral maltase/glucoamylase from rabbit renal cortex (1989), Biochem. J., 261, 43-47.
[Matsui 1988] Matsui, H.; Ito, H.; Chiba, S. Low molecular-activity alpha-glucosidase from ungerminated rice seed (1988), Agric. Biol. Chem., 52, 1859-1860.
[Yamasaki 1987] Yamasaki, Y.; Konno, H. Purification and properties of wall-bound alpha-glucosidase from suspension-cultured rice cells (1987), Agric. Biol. Chem., 51, 3239-3244.
[Giblin 1987] Giblin, M.; Kelly, C.T.; Fogarty, W.M. Thermostable alpha-glucosidase produced by Bacillus caldovelox DSM411 (1987), Can. J. Microbiol., 33, 614-618.
[Olusanya 1986] Olusanya, O.; Olutiola, P.O. Characterization of maltase from enteropathogenic Escherichia coli (1986), FEMS Microbiol. Lett., 36, 239-244.
[Kelly 1986] Kelly, C.T.; Giblin, M.; Fogarty, W.M. Resolution, purification, characterization of two extracellular glucohydrolases, alpha-glucosidase and maltase, of Bacillus licheniformis (1986), Can. J. Microbiol., 32, 342-347.
[Kelly 1985] Kelly, C.T.; Moriarty, M.E.; Fogarty, W.M. Thermostable extracellular alpha-amylase and alpha-glucosidase of Lipomyces starkeyi (1985), Appl. Microbiol. Biotechnol., 22, 352-358.
[Fogarty 1985] Fogarty, W.M.; Kelly, C.T.; Kadam, S.K. Separation and characterization of an alpha-glucosidase and maltase from Bacillus amyloliquefaciens (1985), Can. J. Microbiol., 31, 670-674.
[Yamasaki 1985a] Yamasaki, Y.; Konno, H. Three forms of alpha-glucosidase from suspension-cultured rice cells (1985), Agric. Biol. Chem., 49, 3383-3390.
[Suzuki 1985b] Suzuki, Y.; Uchida, K. An alpha-glucosidase from endosperm of germinating edible beet seeds (1985), Agric. Biol. Chem., 49, 863-865.
[Yamasaki 1985b] Yamasaki, Y.; Konno, H. Two forms of alpha-glucosidase from soybean callus (1985), Agric. Biol. Chem., 49, 849-850.
[Thirunavukkarasu 1984] Thirunavukkarasu, M.; Priest, F.G. Purification and characterization of an extracellular and a cellular alpha-glucosidase from Bacillus licheniformis (1984), J. Gen. Microbiol., 130, 3135-3141.
[Suzuki 1984] Suzuki, Y.; Uchida, K. Three forms of alpha-glucosidase from welsh onion (Allium fistulosum L.) (1984), Agric. Biol. Chem., 48, 1343-1345.
[Brizova 1992] Brizova, K.; Kralova, B.; Demnerova, K. Isolation and characterization of alpha-glucosidase from Aspergillus niger (1992), J. Chromatogr., 593, 125-131.
[Li 1983] Li, K.B.; Chan, K.Y. Production and properties of alpha-glucosidase from Lactobacillus acidophilus (1983), Appl. Environ. Microbiol., 46, 1380-1387.
[Reiss 1981] Reiss, U.; Sacktor, B. Kidney brush border membrane maltase: purification and properties (1981), Arch. Biochem. Biophys., 209, 342-348.
[Matsui 1981] Matsui, H.; Yazawa, I.; Chiba, S. Purification and substrate specificity of sweet corn alpha-glucosidase (1981), Agric. Biol. Chem., 45, 887-894.
[Yamasaki 1979] Yamasaki, Y.; Suzuki, Y. Purification and properties of three forms of alpha-glucosidase from germinated green gram (Phaseolus vidissimus Ten.) (1979), Agric. Biol. Chem., 43, 481-489.
[Tanimura 1979] Tanimura, T.; Kitamura, K.; Fukuda, T.; Kikuchi, T. Purification and partial characterization of three forms of alpha-glucosidase from the fruit fly Drosophila melanogaster (1979), J. Biochem., 85, 123-130.
[Peruffo 1978] Peruffo, A.D.B.; Renosto, F.; Pallavicini, C. alpha-Glucosidase from grape berries: partial purification and characterization (1978), Planta, 142, 195-201.
[Yamasaki 1978] Yamasaki, Y.; Suzuki, Y. Purification and properties of alpha-glucosidase and glucoamylase from Lentinus edodes (Berk.) Sing. (1978), Agric. Biol. Chem., 42, 971-980.
[Urlaub 1978] Urlaub, H.; Woeber, G. alpha-Glucosidase, a membrane-bound enzyme of alpha-glucan metabolism in Bacillus amyloliquefaciens. Purification and partial characterization (1978), Biochim. Biophys. Acta, 522, 161-173.
[Matsusaka 1977] Matsusaka, K.; Chiba, S.; Shimomura, T. Purification and substrate specificity of brewer's yeast alpha-glucosidase (1977), Agric. Biol. Chem., 41, 1917-1923.
[Yamasaki 1977c] Yamasaki, Y.; Suzuki, Y.; Ozawa, J. Certain properties of alpha-glucosidase from Mucor racemosus (1977), Agric. Biol. Chem., 41, 1559-1565.
[Yamasaki 1977d] Yamasaki, Y.; Suzuki, Y.; Ozawa, J. Purification and properties of alpha-glucosidase from Penicillium oxalicum (1977), Agric. Biol. Chem., 41, 1451-1458.
[Kanaya 1976] Kanaya, K.I.; Chiba, S.; Shimomura, T.; Nishi, K. Improved method for purification of buckwheat alpha-glucosidase and some kinetic properties (1976), Agric. Biol. Chem., 40, 1929-1936.
[Yamasaki 1973b] Yamasaki, Y.; Miyake, T.; Suzuki, Y. Properties of crystalline alpha-glucosidase from Mucor javanicus (1973), Agric. Biol. Chem., 37, 251-259.
[Yamasaki 1976b] Yamasaki, Y.; Suzuki, Y.; Ozawa, J. Purification and properties of alpha-glucosidase from Penicillium purpurogenum (1976), Agric. Biol. Chem., 40, 669-676.
[Chiba 1975] Chiba, S.; Shimomura, T. Purification and some properties of flint corn alpha-glucosidase (1975), Agric. Biol. Chem., 39, 1033-1040.
[Chiba 1973] Chiba, S.; Saeki, T.; Shimomura, T. Purification and some properties of Saccharomyces logos alpha-glucosidase (1973), Agric. Biol. Chem., 37, 1823-1829.
[Flores-Carreon 1972] Flores-Carreon, A.; Ruiz-Herrera, J. Purification and characterization of alpha-glucosidase from Mucor rouxii (1972), Biochim. Biophys. Acta, 258, 496-505.
[Takahashi 1971] Takahashi, N.; Shimomura, T.; Chiba, S. Studies on alpha-glucosidase in rice. Part I. Isolation and some properties of alpha-glucosidase I and alpha-glucosidase II (1971), Agric. Biol. Chem., 35, 2015-2024.
[Takahashi 1968] Takahashi, M.; Shimomura, T. Biochemical studies on alpha-glucosidase from buckwheat (Fagopyrum esculentum Mönch). Part II. Purification of buckwheat alpha-glucosidase and some properties on maltose and soluble starch (1968), Agric. Biol. Chem., 32, 929-939.
[Matsui 1983] Matsui, H.; Chiba, S. Purification and some properties of pig liver acid alpha-glucosidase (1983), Agric. Biol. Chem., 47, 707-713.
[Sorensen 1982] Sorensen, S.H.; Noren, O.; Sjoestroem, H.; Danielsen, E.M. Amphiphilic pig intestinal microvillus maltase/glucoamylase. Structure and specificity (1982), Eur. J. Biochem., 126, 559-568.
[Minamiura 1982] Minamiura, N.; Matoba, K.; Nishinaka, H.; Yamamoto, T. Identity of alpha-glucosidase of human kidney with urine F-1 alpha-glucosidase (1982), J. Biochem., 91, 809-816.
[Giudicelli 1980] Giudicelli, J.; Emiliozzi, R.; Vannier, C.; de Burlet, G.; Sudaka, P. Purification by affinity chromatography and characterization of a neutral alpha-glucosidase from horse kidney (1980), Biochim. Biophys. Acta, 612, 85-96.
[Koster 1977] Koster, J.F.; Slee, R.G. Some properties of human liver acid alpha-glucosidase (1977), Biochim. Biophys. Acta, 482, 89-97.
[Chadalavada 1997] Chadalavada, D.M.; Sivakami, S. Purification and biochemical characterisation of human placental acid alpha-glucosidase (1997), Biochem. Mol. Biol. Int., 42, 1051-1061.
[Piller 1996] Piller, K.; Daniel, R.M.; Petach, H.H. Properties and stabilization of an extracellular alpha-glucosidase from the extremely thermophilic archaebacteria Thermococcus strain AN1: enzyme activity at 130¦C (1996), Biochim. Biophys. Acta, 1292, 197-205.
[Rolfsmeier 1995] Rolfsmeier, M.; Blum, P. Purification and characterization of a maltase from the extremely thermophilic crenarchaeote Sulfolobus solfataricus (1995), J. Bacteriol., 177, 482-485.
[Berthelot 1999] Berthelot, K.; Delmotte, F.M. Purification and characterization of an alpha-glucosidase from Rhizobium sp. (Robinia pseudoacacia L.) strain USDA 4280 (1999), Appl. Environ. Microbiol., 65, 2907-2911.
[Im 1995] Im, H.; Henson, C.A. Characterization of high pI alpha-glucosidase from germinated barley seeds: substrate specificity subsite affinities and active-site residues (1995), Carbohydr. Res., 277, 145-159.
[Yamasaki 1991] Yamasaki, Y.; Konno, H. Purification and properties of alpha-glucosidase from suspension-cultured sugar-beet cells (1991), Phytochemistry, 30, 2861-2863.
[Kita 1991] Kita, A.; Matsui, H.; Somoto, A.; Kimura, A.; Takata, M.; Chiba, S. Substrate specificity and subsite affinities of crystalline alpha-glucosidase from Aspergillus niger (1991), Agric. Biol. Chem., 55, 2327-2335.
[Silva 1995] Silva, C.P.; Terra, W.R. An alpha-glucosidase from perimicrovillar membranes of Dysdercus peruvianus (hemiptera: pyrrhocoridae) midgut cells. Purification and properties (1995), Insect Biochem. Mol. Biol., 25, 487-494.
[Mehrani 1993] Mehrani, H.; Storey, K.B. Characterization of alpha-glucosidases from rainbow trout liver (1993), Arch. Biochem. Biophys., 306, 188-194.
[Muslin 2000] Muslin, E.H.; Kanikula, A.M.; Clark, S.E.; Henson, C.A. Overexpression, purification, and characterization of a barley alpha-glucosidase secreted by Pichia pastoris (2000), Protein Expr. Purif., 18, 20-26.
[Nakao 1994] Nakao, M.; Nakayama, T.; Harada, M.; Kakudo, A.; Ikemoto, H.; Kobayashi, S.; Shibano, Y. Purification and characterization of a Bacillus sp. SAM1606 thermostable alpha-glucosidase with transglucosylation activity (1994), Appl. Microbiol. Biotechnol., 41, 337-343.
[Kimura 1990] Kimura, A.; Takewaki, S.; Matsui, H.; Kubota, M.; Chiba, S. Allosteric properties, substrate specificity and subsite affinities of honeybee alpha-glucosidase I (1990), J. Biochem., 107, 762-768.
[Saha 1993] Saha, B.C.; Bothast, R.J. Production and characteristics of an intracellular alpha-glucosidase from a color variant strain of Aureobasidium pullulans (1993), Curr. Microbiol., 27, 73-77.
[Schoenert 1999] Schoenert, S.; Buder, T.; Dahl, M.K. Properties of maltose-inducible alpha-glucosidase MalL (sucrase-isomaltase-maltase) in Bacillus subtilis: evidence for its contribution to maltodextrin utilization (1999), Res. Microbiol., 150, 167-177.
[Gupta 1993] Gupta, A.K.; Gautam, S.P. Purification and properties of an extracellular alpha-glucosidase from the thermophilic fungus Malbranchea sulfurea (1993), J. Gen. Microbiol., 139, 963-967.
[Janda 1997] Janda, L.; Pavelka, T.; Tichy, P.; Spizek, J.; Petricek, M. Production and properties of alpha-glucosidase from the thermotolerant bacterium Thermomonospora curvata (1997), J. Appl. Microbiol., 83, 470-476.
[Kato 2002] Kato, N.; Suyama, S.; Shirokane, M.; Kato, M.; Kobayashi, T.; Tsukagoshi, N. Novel alpha-glucosidase from Aspergillus nidulans with strong transglycosylation activity (2002), Appl. Environ. Microbiol., 68, 1250-1256.
[Nishimoto 2001] Nishimoto, M.; Kubota, M.; Tsuji, M.; Mori, H.; Kimura, A.; Matsui, H.; Chiba, S. Purification and substrate specificity of honeybee, Apis mellifera L., alpha-glucosidase III (2001), Biosci. Biotechnol. Biochem., 65, 1610-1616.
[Tanaka 2002] Tanaka, Y.; Aki, T.; Hidaka, Y.; Furuya, Y.; Kawamoto, S.; Shigeta, S.; Ono, K.; Suzuki, O. Purification and characterization of a novel fungal alpha-glucosidase from Mortierella alliacea with high starch-hydrolytic activity (2002), Biosci. Biotechnol. Biochem., 66, 2415-2423.
[Kobayashi 2003] Kobayashi, I.; Tokuda, M.; Hashimoto, H.; Konda, T.; Nakano, H.; Kitahata, S. Purification and characterization of a new type of alpha-glucosidase from Paecilomyces lilacinus that has transglucosylation activity to produce alpha-1,3- and alpha-1,2-linked oligosaccharides (2003), Biosci. Biotechnol. Biochem., 67, 29-35.
[Raasch 2000] Raasch, C.; Streit, W.; Schanzer, J.; Bibel, M.; Gosslar, U.; Liebl, W. Thermotoga maritima AglA, an extremely thermostable NAD+-, Mn2+-, and thiol-dependent alpha-glucosidase (2000), Extremophiles, 4, 189-200.
[Bravo-Torres 2004] Bravo-Torres, J.C.; Villagomez-Castro, J.C.; Calvo-Mendez, C.; Flores-Carreon, A.; Lopez-Romero, E. Purification and biochemical characterisation of a membrane-bound alpha-glucosidase from the parasite Entamoeba histolytica (2004), Int. J. Parasitol., 34, 455-462.
[Shanmugam 2001] Shanmugam, V.; Sriram, S.; Babu, S.; Nandakumar, R.; Raguchander, T.; Balasubramanian, P.; Samiyappan, R. Purification and characterization of an extracellular alpha-glucosidase protein from Trichoderma viride which degrades a phytotoxin associated with sheath blight disease in rice (2001), J. Appl. Microbiol., 90, 320-329.
[Nashiru 2001] Nashiru, O.; Koh, S.; Lee, S.Y.; Lee, D.S. Novel alpha-glucosidase from extreme thermophile Thermus caldophilus GK24 (2001), J. Biochem. Mol. Biol., 34, 347-354.
[Ter Kuile 2000] Ter Kuile, B.H.; Hrdy, I.; Sanchez, L.B.; Muller, M. Purification and specificity of two alpha-glucosidase isoforms of the parasitic protist Trichomonas vaginalis (2000), J. Eukaryot. Microbiol., 47, 440-442.
[Chang 2001] Chang, S.T.; Parker, K.N.; Bauer, M.W.; Kelly, R.M. alpha-Glucosidase from Pyrococcus furiosus (2001), Methods Enzymol., 330, 260-269.
[Rowe 2004] Rowe, G.E.; Margaritis, A. Enzyme kinetic properties of alpha-1,4-glucosidase in Bacillus thuringiensis (2004), Biochem. Eng. J., 17, 121-128.
[Yamasaki 2005] Yamasaki, Y.; Fujimoto, M.; Kariya, J.; Konno, H. Purification and characterization of an alpha-glucosidase from germinating millet seeds (2005), Phytochemistry, 66, 851-857.
[Wongchawalit 2006] Wongchawalit, J.; Yamamoto, T.; Nakai, H.; Kim, Y.M.; Sato, N.; Nishimoto, M.; Okuyama, M.; Mori, H.; Saji, O.; Chanchao, C.; Wongsiri, S.; Surarit, R.; Svasti, J.; Chiba, S.; Kimura, A. Purification and characterization of alpha-glucosidase I from Japanese honeybee (Apis cerana japonica) and molecular cloning of its cDNA (2006), Biosci. Biotechnol. Biochem., 70, 2889-2898.
[Mohamed 2007] Mohamed, S.A.; Fahmy, A.S.; Salah, H.A. Disaccharidase activities in camel small intestine: Biochemical investigations of maltase-glucoamylase activity (2007), Comp. Biochem. Physiol. B, 146B, 124-130.
[Chanchao 2007] Chanchao, C.; Padoongsupalai, R.; Sangvanich, P. Expression and characterization of alpha-glucosidase III in the dwarf honeybee, Apis florea (Hymenoptera: Apoidea: Apidae) (2007), Insect Sci., 14, 283-293.
[Mosen 2006] Mosen, H.; Salehi, A.; Henningsson, R.; Lundquist, I. Nitric oxide inhibits, and carbon monoxide activates, islet acid alpha-glucoside hydrolase activities in parallel with glucose-stimulated insulin secretion (2006), J. Endocrinol., 190, 681-693.
[Sim 2008] Sim, L.; Quezada-Calvillo, R.; Sterchi, E.E.; Nichols, B.L.; Rose, D.R. Human intestinal maltase-glucoamylase: crystal structure of the N-terminal catalytic subunit and basis of inhibition and substrate specificity (2008), J. Mol. Biol., 375, 782-792.
[Harinantenaina 2008] Harinantenaina, L.; Matsunami, K.; Otsuka, H.; Kawahata, M.; Yamaguchi, K.; Asakawa, Y. Secondary metabolites of Cinnamosma madagascariensis and their alpha-glucosidase inhibitory properties (2008), J. Nat. Prod., 71, 123-126.
[Giannesi 2006] Giannesi, G.C.; Polizeli, M.de L.; Terenzi, H.F.; Jorge, J.A. A novel alpha-glucosidase from Chaetomium thermophilum var. coprophilum that converts maltose into trehalose: Purification and partial characterisation of the enzyme (2006), Process Biochem., 41, 1729-1735.
[Martini 2007] Martini, A.C.; Molina, R.I.; Vincenti, L.M.; Santillan, M.E.; Stutz, G.; Ruiz, R.D.; Fiol de Cuneo, M. Neutral alpha-glucosidase activity in mouse: a marker of epididymal function? (2007), Reprod. Fertil. Dev., 19, 563-568.
[Alarico 2008] Alarico, S.; da Costa, M.S.; Empadinhas, N. Molecular and physiological role of the trehalose-hydrolyzing alpha-glucosidase from Thermus thermophilus HB27 (2008), J. Bacteriol., 190, 2298-2305.
[Kim 2008] Kim, K.Y.; Nam, K.A.; Kurihara, H.; Kim, S.M. Potent alpha-glucosidase inhibitors purified from the red alga Grateloupia elliptica (2008), Phytochemistry, 69, 2820-2825.
[Shirai 2008] Shirai, T.; Hung, V.S.; Morinaka, K.; Kobayashi, T.; Ito, S. Crystal structure of GH13 alpha-glucosidase GSJ from one of the deepest sea bacteria (2008), Proteins, 73, 126-133.
[Zibaee 2009] Zibaee, A.; Bandani, A.R.; Ramzi, S. Enzymatic properties of alpha- and beta-glucosidases extracted from midgut and salivary glands of rice striped stem borer, Chilo suppressalis Walker (Lepidoptera: Pyralidae) (2009), C. R. Biol., 332, 633-641.
[Hall 2009] Hall, B.G.; Pikis, A.; Thompson, J. Evolution and biochemistry of family 4 glycosidases: implications for assigning enzyme function in sequence annotations (2009), Mol. Biol. Evol., 26, 2487-2497.
[da Silva 2009] da Silva, T.M.; Michelin, M.; Damasio, A.R.; Maller, A.; Almeida, F.B.; Ruller, R.; Ward, R.J.; Rosa, J.C.; Jorge, J.A.; Terenzi, H.F.; Polizeli, M.d.e..L. Purification and biochemical characterization of a novel alpha-glucosidase from Aspergillus niveus (2009), Antonie van Leeuwenhoek, 96, 569-578.
[Erban 2009] Erban, T.; Erbanova, M.; Nesvorna, M.; Hubert, J. The importance of starch and sucrose digestion in nutritive biology of synanthropic acaridid mites: alpha-amylases and alpha-glucosidases are suitable targets for inhibitor-based strategies of mite control (2009), Arch. Insect Biochem. Physiol., 71, 139-158.
[Fonseca 2010] Fonseca, F.V.; Silva, J.R.; Samuels, R.I.; DaMatta, R.A.; Terra, W.R.; Silva, C.P. Purification and partial characterization of a midgut membrane-bound alpha-glucosidase from Quesada gigas (Hemiptera: Cicadidae) (2010), Comp. Biochem. Physiol. B, 155, 20-25.
[Flanagan 2009] Flanagan, J.J.; Rossi, B.; Tang, K.; Wu, X.; Mascioli, K.; Donaudy, F.; Tuzzi, M.R.; Fontana, F.; Cubellis, M.V.; Porto, C.; Benjamin, E.; Lockhart, D.J.; Valenzano, K.J.; Andria, G.; Parenti, G.; Do, H.V. The pharmacological chaperone 1-deoxynojirimycin increases the activity and lysosomal trafficking of multiple mutant forms of acid alpha-glucosidase (2009), Hum. Mutat., 30, 1683-1692.
[Adisakwattana 2009] Adisakwattana, S.; Chantarasinlapin, P.; Thammarat, H.; Yibchok-Anun, S. A series of cinnamic acid derivatives and their inhibitory activity on intestinal alpha-glucosidase (2009), J. Enzyme Inhib. Med. Chem., 24, 1194-1200.
[Kato 2011] Kato, M.; Kitajima, T.; Iefuji, H. Isolation and characterization of glucoamylase from a wastewater treatment yeast Hansenula fabianii J640, and construction of expression vector (2011), Appl. Microbiol. Biotechnol., 90, 981-987.
[Carvalho 2010] Carvalho, A.F.; Boscolo, M.; da Silva, R.; Ferreira, H.; Gomes, E. Purification and characterization of the alpha-glucosidase produced by thermophilic fungus Thermoascus aurantiacus CBMAI 756 (2010), J. Microbiol., 48, 452-459.
[Choi 2013] Choi, K.H.; Hwang, S.; Cha, J. Identification and characterization of MalA in the maltose/maltodextrin operon of Sulfolobus acidocaldarius DSM639 (2013), J. Bacteriol., 195, 1789-1799.
[Ferrer 2005] Ferrer, M.; Golyshina, O.V.; Plou, F.J.; Timmis, K.N.; Golyshin, P.N. A novel alpha-glucosidase from the acidophilic archaeon Ferroplasma acidiphilum strain Y with high transglycosylation activity and an unusual catalytic nucleophile (2005), Biochem. J., 391, 269-276.
[Golyshina 2006] Golyshina, O.V.; Golyshin, P.N.; Timmis, K.N.; Ferrer, M. The 'pH optimum anomaly' of intracellular enzymes of Ferroplasma acidiphilum (2006), Environ. Microbiol., 8, 416-425.
[Lin 2012] Lin, A.H.; Nichols, B.L.; Quezada-Calvillo, R.; Avery, S.E.; Sim, L.; Rose, D.R.; Naim, H.Y.; Hamaker, B.R. Unexpected high digestion rate of cooked starch by the Ct-maltase-glucoamylase small intestine mucosal alpha-glucosidase subunit (2012), PLoS ONE, 7, e35473.
[Kaewmuangmoon 2013] Kaewmuangmoon, J.; Kilaso, M.; Leartsakulpanich, U.; Kimura, K.; Kimura, A.; Chanchao, C. Expression of a secretory alpha-glucosidase II from Apis cerana indica in Pichia pastoris and its characterization (2013), BMC Biotechnol., 13, 16.
[De Oliveira 2016] De Oliveira, A.; Silvestre, M.; Garcia, N.; Alves-Prado, H.; Rodrigues, A.; Paz, M.; Fonseca, G.; Leite, R. Production and catalytic properties of amylases from Lichtheimia ramosa and Thermoascus aurantiacus by solid-state fermentation (2016), ScientificWorldJournal, 2016, 7323875 .
[Seo 2011] Seo, S.; Choi, K.; Hwang, S.; Kim, J.; Park, C.; Rho, J.; Cha, J. Characterization of the catalytic and kinetic properties of a thermostable Thermoplasma acidophilum alpha-glucosidase and its transglucosylation reaction with arbutin (2011), J. Mol. Catal. B, 72, 305-312 .
[Wang 2017b] Wang, S.; Wang, Q.; Zhou, Y.; Lu, Z.; Zhang, G.; Ma, Y. A new GH13 alpha-glucosidase from alkaliphilic Bacillus pseudofirmus 703 with both exo-alpha-1, 4-glucosidase and oligo-1, 6-glucosidase activities toward amylopectin (2017), Int. J. Biol. Macromol., 101, 973-982 .
[Kim 2017] Kim, N.R.; Jeong, D.W.; Ko, D.S.; Shim, J.H. Characterization of novel thermophilic alpha-glucosidase from Bifidobacterium longum (2017), Int. J. Biol. Macromol., 99, 594-599 .
[Cuebas-Irizarry 2017] Cuebas-Irizarry, M.F.; Irizarry-Caro, R.A.; Lopez-Morales, C.; Badillo-Rivera, K.M.; Rodriguez-Minguela, C.M.; Montalvo-Rodriguez, R. Cloning and molecular characterization of an alpha-glucosidase (MalH) from the halophilic archaeon Haloquadratum walsbyi (2017), Life, 7, E46 .
[Chen 2018] Chen, P.; Xu, R.; Wang, J.; Wu, Z.; Yan, L.; Zhao, W.; Liu, Y.; Ma, W.; Shi, X.; Li, H. Starch biotransformation into isomaltooligosaccharides using thermostable alpha-glucosidase from Geobacillus stearothermophilus (2018), PeerJ, 6, e5086 .
[Luo 2016] Luo, T.; Lee, J.; Lue, Z.R.; Mu, H.; Yue, L.M.; Park, Y.D.; Ye, Z.M. Effect of cadmium ion on alpha-glucosidase An inhibition kinetics and molecular dynamics simulation integration study (2016), Protein J., 35, 218-224 .